PYK enzyme module reactions in an unnamed organism
Subsystem of Haiman2020 - Pyruvate Kinase Regulatory Model of Erythrocyte Glycolysis (BioModels MODEL2012150002), a genome-scale metabolic model of an unnamed organism. It holds 34 reactions.

- PYK (pyk_R0_c) + Phosphoenolpyruvate <-> PYK-pep complex in the cytosol. pyk_R0-pep binding, no gene assigned.
- ADP + PYK-pep complex <-> PYK-adp-pep complex in the cytosol. pyk_R0_P-adp binding, no gene assigned.
- Phosphoenolpyruvate + PYK-adp complex <-> PYK-adp-pep complex in the cytosol. pyk_R0_A-pep binding, no gene assigned.
- H+ + PYK-adp-pep complex <-> ATP + PYK (pyk_R0_c) + Pyruvate in the cytosol. pyk_R0_AP catalyzation, no gene assigned.
- ADP + PYK (pyk_R0_c) <-> PYK-adp complex in the cytosol. pyk_R0-adp binding, no gene assigned.
- D-Fructose 1,6-bisphosphate + PYK (pyk_R0_c) <-> PYK-fdp complex (pyk_R1_c) in the cytosol. pyk_R0-fdp binding, no gene assigned.
- Phosphoenolpyruvate + PYK-fdp complex (pyk_R1_c) <-> PYK-pep-fdp complex (pyk_R1_P_c) in the cytosol. pyk_R1-pep binding, no gene assigned.
- ADP + PYK-pep-fdp complex (pyk_R1_P_c) <-> PYK-adp-pep-fdp complex (pyk_R1_AP_c) in the cytosol. pyk_R1_P-adp binding, no gene assigned.
- Phosphoenolpyruvate + PYK-adp-fdp complex (pyk_R1_A_c) <-> PYK-adp-pep-fdp complex (pyk_R1_AP_c) in the cytosol. pyk_R1_A-pep binding, no gene assigned.
- H+ + PYK-adp-pep-fdp complex (pyk_R1_AP_c) <-> ATP + PYK-fdp complex (pyk_R1_c) + Pyruvate in the cytosol. pyk_R1_AP catalyzation, no gene assigned.
- ADP + PYK-fdp complex (pyk_R1_c) <-> PYK-adp-fdp complex (pyk_R1_A_c) in the cytosol. pyk_R1-adp binding, no gene assigned.
- D-Fructose 1,6-bisphosphate + PYK-fdp complex (pyk_R1_c) <-> PYK-fdp complex (pyk_R2_c) in the cytosol. pyk_R1-fdp binding, no gene assigned.
- Phosphoenolpyruvate + PYK-fdp complex (pyk_R2_c) <-> PYK-pep-fdp complex (pyk_R2_P_c) in the cytosol. pyk_R2-pep binding, no gene assigned.
- ADP + PYK-pep-fdp complex (pyk_R2_P_c) <-> PYK-adp-pep-fdp complex (pyk_R2_AP_c) in the cytosol. pyk_R2_P-adp binding, no gene assigned.
- Phosphoenolpyruvate + PYK-adp-fdp complex (pyk_R2_A_c) <-> PYK-adp-pep-fdp complex (pyk_R2_AP_c) in the cytosol. pyk_R2_A-pep binding, no gene assigned.
- H+ + PYK-adp-pep-fdp complex (pyk_R2_AP_c) <-> ATP + PYK-fdp complex (pyk_R2_c) + Pyruvate in the cytosol. pyk_R2_AP catalyzation, no gene assigned.
- ADP + PYK-fdp complex (pyk_R2_c) <-> PYK-adp-fdp complex (pyk_R2_A_c) in the cytosol. pyk_R2-adp binding, no gene assigned.
- D-Fructose 1,6-bisphosphate + PYK-fdp complex (pyk_R2_c) <-> PYK-fdp complex (pyk_R3_c) in the cytosol. pyk_R2-fdp binding, no gene assigned.
- Phosphoenolpyruvate + PYK-fdp complex (pyk_R3_c) <-> PYK-pep-fdp complex (pyk_R3_P_c) in the cytosol. pyk_R3-pep binding, no gene assigned.
- ADP + PYK-pep-fdp complex (pyk_R3_P_c) <-> PYK-adp-pep-fdp complex (pyk_R3_AP_c) in the cytosol. pyk_R3_P-adp binding, no gene assigned.
- Phosphoenolpyruvate + PYK-adp-fdp complex (pyk_R3_A_c) <-> PYK-adp-pep-fdp complex (pyk_R3_AP_c) in the cytosol. pyk_R3_A-pep binding, no gene assigned.
- H+ + PYK-adp-pep-fdp complex (pyk_R3_AP_c) <-> ATP + PYK-fdp complex (pyk_R3_c) + Pyruvate in the cytosol. pyk_R3_AP catalyzation, no gene assigned.
- ADP + PYK-fdp complex (pyk_R3_c) <-> PYK-adp-fdp complex (pyk_R3_A_c) in the cytosol. pyk_R3-adp binding, no gene assigned.
- D-Fructose 1,6-bisphosphate + PYK-fdp complex (pyk_R3_c) <-> PYK-fdp complex (pyk_R4_c) in the cytosol. pyk_R3-fdp binding, no gene assigned.
- Phosphoenolpyruvate + PYK-fdp complex (pyk_R4_c) <-> PYK-pep-fdp complex (pyk_R4_P_c) in the cytosol. pyk_R4-pep binding, no gene assigned.
- ADP + PYK-pep-fdp complex (pyk_R4_P_c) <-> PYK-adp-pep-fdp complex (pyk_R4_AP_c) in the cytosol. pyk_R4_P-adp binding, no gene assigned.
- Phosphoenolpyruvate + PYK-adp-fdp complex (pyk_R4_A_c) <-> PYK-adp-pep-fdp complex (pyk_R4_AP_c) in the cytosol. pyk_R4_A-pep binding, no gene assigned.
- H+ + PYK-adp-pep-fdp complex (pyk_R4_AP_c) <-> ATP + PYK-fdp complex (pyk_R4_c) + Pyruvate in the cytosol. pyk_R4_AP catalyzation, no gene assigned.
- ADP + PYK-fdp complex (pyk_R4_c) <-> PYK-adp-fdp complex (pyk_R4_A_c) in the cytosol. pyk_R4-adp binding, no gene assigned.
- PYK (pyk_R0_c) <-> PYK (pyk_T0_c) in the cytosol. pyk_R0-pyk_T0 transition, no gene assigned.
- ATP + PYK (pyk_T0_c) <-> PYK-atp complex (pyk_T1_c) in the cytosol. pyk_T0-atp binding, no gene assigned.
- ATP + PYK-atp complex (pyk_T1_c) <-> PYK-atp complex (pyk_T2_c) in the cytosol. pyk_T1-atp binding, no gene assigned.
- ATP + PYK-atp complex (pyk_T2_c) <-> PYK-atp complex (pyk_T3_c) in the cytosol. pyk_T2-atp binding, no gene assigned.
- ATP + PYK-atp complex (pyk_T3_c) <-> PYK-atp complex (pyk_T4_c) in the cytosol. pyk_T3-atp binding, no gene assigned.